Caption: NAADP produced by CD38 and angiogenesis. Type II CD38 is expressed on the cell surface and internalized into endolysosomes through endocytosis. Endolysosomes provide an acidic environment where NADP and nicotinic acid are transformed into NAADP by base exchange reaction. NAADP acts on Ca2+ channels of Endolysosomes to promote the release of Ca2+ (as a second messenger), which is conducive to angiogenesis and tumor cell metastasis. VEGF binds with its receptors VEGFR2 to stimulate the release of Ca2+ by VEGFR2/NAADP/TPC2/Ca2+signaling pathway leading to angiogenesis.
Paper: CD38: A Significant Regulator of Macrophage Function. Wentao Li, et al. Front Oncol. 2022;12:775649. PMC8891633, F4
Pathway figure: CD38: A Significant Regulator of Macrophage Function
